Pathway: L-threonine degradation via oxydo-reductase pathway
Organism: Pseudoalteromonas translucida (strain TAC 125)

Class: Amino-acid degradation

Sub-pathway: glycine from L-threonine
Step 1 of 2: L-threonine 3-dehydrogenase, gene tdh (PSHAa2315), UniProt Q3IHW0, EC 1.1.1.103
  L-threonine + NAD(+) = (2S)-2-amino-3-oxobutanoate + NADH + H(+) [RHEA:13161]
  Cofactors: Zn(2+)
  Location: Cytoplasm
  Function: Catalyzes the NAD(+)-dependent oxidation of L-threonine to 2-amino-3-ketobutyrate.
  Evidence for the pathway: by sequence model
